Reaction: a coniferyl ester + NADPH = eugenol + NADP(+) + Carboxylate
Not balanced or not checked.

The same reaction in each source database:
- KEGG: Eugenol + Carboxylate + NADP+ <=> Coniferyl ester + NADPH + H+

Names: eugenol:NADP+ oxidoreductase (coniferyl ester reducing); eugenol synthase
EC numbers: 1.1.1.318 (eugenol synthase)
Source identifiers: KEGG R09930
MetaNetX MNXR150692
